Complex: Oligosaccharyltransferase complex, OST3 variant
Organism: Saccharomyces cerevisiae S288C
Complex Portal accession: CPX-1639
Also called: Dolichyl-diphosphooligosaccharide--protein glycosyltransferase; Oligosaccharyltransferase complex; OST complex; OT complex; OST-3 complex
Assembly: Hetrooctamer

Transfers the dolicholphosphate-linked core oligosaccharide to selected Asn-X-Ser/Thr sequences of the nascent polypeptide chain, a key step in N-glycosylation of secretory and membrane-bound proteins in the lumen of the endoplasmic reticulum. The two variant complexes may be involved in the recognition of different protein substrates, perhaps in combination with their recruitment to the two different protein translocation machineries. Variant 2 binds to SEC61 translocon complex (CPX-1833).

Properties: The membrane-embedded part of the OST complex contains a total of 28 trans-membrane helices, with each subunit contributing at least one trans-membrane segment. The STT3 subunit contains the active site and the acceptor peptide and donor oligosaccharide binding pockets.

Gene Ontology: dolichyl-diphosphooligosaccharide-protein glycotransferase activity (GO:0004579); oligosaccharyltransferase complex (GO:0008250); endoplasmic reticulum membrane (GO:0005789)

Components:
- WBP1 (Dolichyl-diphosphooligosaccharide--protein glycosyltransferase subunit WBP1, UniProt P33767), 1 copy
- STT3 (Dolichyl-diphosphooligosaccharide--protein glycosyltransferase subunit STT3, UniProt P39007), 1 copy
- OST1 (Dolichyl-diphosphooligosaccharide--protein glycosyltransferase subunit 1, UniProt P41543), 1 copy
- OST2 (Dolichyl-diphosphooligosaccharide--protein glycosyltransferase subunit OST2, UniProt P46964), 1 copy
- OST3 (Dolichyl-diphosphooligosaccharide--protein glycosyltransferase subunit 3, UniProt P48439), 1 copy
- SWP1 (Dolichyl-diphosphooligosaccharide--protein glycosyltransferase subunit SWP1, UniProt Q02795), 1 copy
- OST5 (Dolichyl-diphosphooligosaccharide--protein glycosyltransferase subunit OST5, UniProt Q92316), 1 copy
- OST4 (Dolichyl-diphosphooligosaccharide--protein glycosyltransferase subunit OST4, UniProt Q99380), 1 copy

EC: 2.4.99.18
Rhea reactions: RHEA:22980
PDB structures: 8AGB, 6C26
EMDB maps: EMD-15419, EMD-4161, EMD-7336
Evidence: physical interaction evidence used in manual assertion (ECO:0000353); wwpdb:6EZN
References: PMID 16297388, PMID 16317064, PMID 29301962, PMID 36435935, PMID 29466327